RPS14: innate immunity interactions
Curated in InnateDB. Organism: Homo sapiens.

EED interacts with RPS14 (physical association). anti bait coimmunoprecipitation, epithelial cell, prostate gland, PMID 24457600; affinity chromatography technology, PMID 24457600